MNXR140061: L-galactono-1,4-lactone:ferricytochrome-c oxidoreductase

Reaction: L-galactono-1,4-lactone + 2 an oxidized c-type cytochrome = 3 H(+) + L-ascorbate + 2 a reduced c-type cytochrome
Mass and charge balanced.
Compounds:
- L-galactono-1,4-lactone (MNXM1105119; chebi:17464), C6H10O6, charge 0, SMILES O=C1O[C@H]([C@@H](O)CO)[C@@H](O)[C@@H]1O
- an oxidized c-type cytochrome (MNXM230; metacycM:Cytochromes-C-Oxidized), C34H32FeN4O4S2*2, charge -1, SMILES [*]SC(C)C1=C(C)C2=CC3=C(C(C)S[*])C(C)=C4C=C5C(C)=C(CCC(=O)[O-])C6=[N+]5[Fe-]5(N7C(=CC1=[N+]25)C(C)=C(CCC(=O)[O-])C7=C6)N43
- H(+) (MNXM1; mnx:PROTON), H, charge 1, SMILES [H+]
- L-ascorbate (MNXM727871; chebi:38290), C6H7O6, charge -1, SMILES O=C1O[C@H]([C@@H](O)CO)C([O-])=C1O
- a reduced c-type cytochrome (MNXM731959; metacycM:Cytochromes-C-Reduced), C34H32FeN4O4S2*2, charge -2, SMILES [*]SC(C)C1=C(C)C2=CC3=C(C(C)S[*])C(C)=C4C=C5C(C)=C(CCC(=O)[O-])C6=[N+]5[Fe-2]5(N7C(=CC1=[N+]25)C(C)=C(CCC(=O)[O-])C7=C6)N43
EC numbers: 1.3.2.3 (L-galactonolactone dehydrogenase)

The same reaction in each source database:
- MetaCyc GALACTONOLACTONE-DEHYDROGENASE-RXN (L-galactono-1,4-lactone:ferricytochrome-c oxidoreductase): L-galactono-1,4-lactone + 2 an oxidized c-type cytochrome => L-ascorbate + 2 a reduced c-type cytochrome + 3 H+
